Organism: Streptococcus pneumoniae (strain ATCC BAA-255 / R6)

Sub-pathway: GMP from XMP (L-Gln route)
Step 1 of 1: GMP synthase [glutamine-hydrolyzing], gene guaA (spr1300), UniProt P64298, EC 6.3.5.2
  XMP + L-glutamine + ATP + H2O = GMP + L-glutamate + AMP + diphosphate + 2 H(+) [RHEA:11680]
  Evidence for the pathway: by sequence model

Pathway: GMP biosynthesis (purine metabolism) in Streptococcus pneumoniae (strain ATCC BAA-255 / R6).
